A drug

## Properties
- Formula: C3953H6020N1040O1158S29. C3553H5412N956O1028S33
- Exact mass: 166490.7433
- Mol weight: 166595.29

## Efficacy
- Bleeding suppressant, Replenisher (coagulation factor)

## Targets
- F8* [HSA_VAR:2157v1]

## Pathways of the targets
- Complement and coagulation cascades (hsa04610)

## Networks
- Coagulation cascade (nt06514)

## Class
- Blood modifier agent
- DG02016  Hemostatics
- DG02014  Blood coagulation accelerant
- DG02013  Blood coagulation factor

The drug described above: Moroctocog alfa (INN)
KEGG drug D08232
Also called: ReFacto (TN)

## Classification
- Anatomical Therapeutic Chemical (ATC) classification > B BLOOD AND BLOOD FORMING ORGANS > B02 ANTIHEMORRHAGICS > B02B VITAMIN K AND OTHER HEMOSTATICS > B02BD Blood coagulation factors > B02BD02 Coagulation factor VIII
- Drug groups > Blood modifier agent > DG02016  Hemostatics > DG02014  Blood coagulation accelerant > DG02013  Blood coagulation factor > DG00170  Blood coagulation factor VIII
- Target-based classification of drugs > Not elsewhere classified > Organismal systems > Complement and coagulation > F8* [HSA_VAR:2157v1]
- New drug approvals in Europe [br08329.html] > European public assessment reports (EPAR) authorised medicine

## Comment
- recombinant Factor VIII (BDDrFVIII)
- Blood-coagulation factor
- ATC code: B02BD02
- Chemical structure group: DG00170
- Product (DG00170): D08798<JP> D05409<JP> D10227<JP> D10539<JP> D10758<JP> D10759<JP> D10760<JP> D10771<JP> D10818<JP> D10831<JP> D10842<JP> D12441<JP>

## Cross-references
- CAS: 284036-24-4
- PubChem: 96024920
